ligustilide
Spodoptera litura, Comparative Toxicogenomics Database, MeSH C027820

Ligustilide affects the activity of protein:
- ACHE (PMID 30057645)

Ligustilide affects the expression of mRNA:
- GSTS1 (PMID 30057645)

Effects on cell and tissue processes:
- ligustilide affects carboxylic ester hydrolase activity (PMID 30057645)
- ligustilide affects glutathione transferase activity (PMID 30057645)
- ligustilide results in decreased larval development (PMID 30057645)
- [ligustilide results in decreased susceptibility to Chlorpyrifos] which results in increased larval development (PMID 30057645)
- ligustilide results in decreased larval feeding behavior (PMID 30057645)
- ligustilide affects oxidoreductase activity, acting on paired donors, with incorporation or reduction of molecular oxygen, reduced flavin or flavoprotein as one donor, and incorporation of one atom of oxygen (PMID 30057645)
